coenzyme A biosynthesis I (bacteria)

Organisms with evidence: Arabidopsis thaliana col, Escherichia coli K-12 substr. MG1655, Saccharomyces cerevisiae
Source: MetaCyc

Identifier: COA-PWY
Synonyms: CoA biosynthesis
Pathway class: Coenzyme A Biosynthesis
Part of: superpathway of coenzyme A biosynthesis I (bacteria); superpathway of coenzyme A biosynthesis II (plants)
Linked pathways: (R)-4'-phosphopantothenate -> phosphopantothenate biosynthesis I; 3'-dephospho-CoA -> citrate lyase activation
Expected taxonomic range: Bacteria
Key reactions: dephospho-CoA kinase
References: PMID 11856338, 9636153, 12860978, 15893380, 19915531, 16415216, 15192104, 19915539, 12614618

Summary:
General Background

Coenzyme A (CoA) is a cofactor of ubiquitous occurrence in plants, bacteria, and animals needed in a large number of enzymatic reactions central to intermediary metabolism, including the oxidation of fatty acids, carbohydrates, and amino acids. Coenzyme A is the common acyl carrier in prokaryotic and eukaryotic cells required for a multitude of reactions for both biosynthetic and degradative pathways amongst others forming derivatives that are key intermediates in energy metabolism [PMID 16415216].

The biosynthesis of CoA is of equal importance with regard to its recognition as a target for antibacterial drug discovery and to the association of human neurodegenerative disorder with mutations in EC 2.7.1.33, pantothenate kinase [PMID 15893380].

About This Pathway

The CoA biosynthesis precursor 3-methyl-2-oxobutanoate is an intermediate in the synthesis of L-valine (see L-valine biosynthesis). This compound is converted in two steps to (R)-pantoate, as shown in phosphopantothenate biosynthesis I. The latter is converted into (R)-4'-phosphopantothenate is two steps, involving a β-alanine ligase and a kinase. In most organsims the ligase acts before the kinase ( EC 6.3.2.1, pantoate—β-alanine ligase (AMP-forming) followed by EC 2.7.1.33, pantothenate kinase, as described in phosphopantothenate biosynthesis I and phosphopantothenate biosynthesis II. However, in archaea the order is reversed, and EC 2.7.1.169, pantoate kinase acts before EC 6.3.2.36, 4-phosphopantoate—β-alanine ligase, as described in phosphopantothenate biosynthesis III.

The kinases are feedback inhibited by CoA itself, accounting for the primary regulatory mechanism of CoA biosynthesis. The addition of L-cysteine to (R)-4'-phosphopantothenate, resulting in the formation of R-4'-phosphopantothenoyl-L-cysteine (PPC), is followed by decarboxylation of PPC to 4'-phosphopantetheine. The ultimate reaction is catalyzed by EC 2.7.1.24, dephospho-CoA kinase, which converts 4'-phosphopantetheine to CoA. All enzymes of this pathway are essential for growth.

The reactions in the biosynthetic route towards CoA are identical in most organisms, although there are differences in the functionality of the involved enzymes. In plants every step is catalyzed by single monofunctional enzymes, whereas in bacteria and mammals bifunctional enzymes are often employed [PMID 16415216].

About this pathway in yeast

The conversion of R-4'-phosphopantothenoyl-L-cysteine to 4'-phosphopantetheine is catalyzed by EC 4.1.1.36, phosphopantothenoylcysteine decarboxylase. In Saccharomyces cerevisiae this is a unique heterotrimeric enzyme encoded by three genes, CAB3, SIS2 and VHS3 which although similar in structure are irreplaceable and fulfill distinctive essential functions in the protein complex. Two of the three genes, SIS2 and VHS3, are moonlighting proteins which are not only involved as PPCDC subunits in CoA biosynthesis but also known to be inhibitors/negative regulators of the serine/threonine protein phosphatase Ppz1 [PMID 9636153, 11856338, 15192104]. Hence, this enzyme complex stands as an example of cross-talks between metabolic and signaling pathways indicating the possibility of exerting regulatory influence from one pathway to another [PMID 19915531].

Reaction steps:
1. (R)-4'-phosphopantothenate + L-cysteine + CTP => (R)-4'-phosphopantothenoyl-L-cysteine + diphosphate + CMP + H+ (EC 6.3.2.5; P-PANTOCYSLIG-RXN)
   enzyme: phosphopantothenoylcysteine synthetase [Escherichia coli], encoded by dfp (b3639); cofactors: Mg2+; inhibited by (R)-4'-phosphopantothenate; located in cytosol
2. H+ + (R)-4'-phosphopantothenoyl-L-cysteine => 4'-phosphopantetheine + CO2 (EC 4.1.1.36; P-PANTOCYSDECARB-RXN)
   enzyme: phosphopantothenoylcysteine decarboxylase, gene not recorded
   enzyme: phosphopantothenoylcysteine decarboxylase [Saccharomyces cerevisiae], encoded by CAB3 (YKL088W) + VHS3 (YOR054C) + SIS2 (YKR072C)
   enzyme: phosphopantothenoylcysteine decarboxylase [Homo sapiens], encoded by PPCDC (MDS018)
   enzyme: 4'-phosphopantothenoylcysteine decarboxylase [Escherichia coli], encoded by dfp (b3639); cofactors: FMN; located in cytosol
   enzyme: phosphopantothenoylcysteine decarboxylase [Arabidopsis thaliana], encoded by AtCoaC
3. H+ + 4'-phosphopantetheine + ATP => 3'-dephospho-CoA + diphosphate (EC 2.7.7.3; PANTEPADENYLYLTRAN-RXN)
   enzyme: pantetheine-phosphate adenylyltransferase [Escherichia coli], encoded by coaD (b3634); cofactors: Mg2+; inhibited by coenzyme A (competitive); located in cytosol
   enzyme: 4'-phosphopantetheine adenylyltransferase, gene not recorded
   enzyme: 4'-phosphopantotheine adenylyltransferase [Homo sapiens], encoded by COASY (PSEC0106)
   enzyme: pantetheine-phosphate adenylyltransferase [Saccharomyces cerevisiae], encoded by CAB4 (YGR277C)
   enzyme: 4'-phosphopantotheine adenylyltransferase [Arabidopsis thaliana], encoded by AtCoaD
4. 3'-dephospho-CoA + ATP => coenzyme A + ADP + H+ (EC 2.7.1.24; DEPHOSPHOCOAKIN-RXN)
   enzyme: dephospho-CoA kinase [Saccharomyces cerevisiae], encoded by CAB5 (YDR196C)
   enzyme: dephospho-CoA kinase [Homo sapiens], encoded by COASY (PSEC0106)
   enzyme: dephospho-CoA kinase [Escherichia coli], encoded by coaE (b0103); located in cytosol
   enzyme: dephospho-CoA kinase, gene not recorded
   enzyme: dephospho-CoA kinase [Arabidopsis thaliana], encoded by AtCoaE

Genes (13): dfp, CAB3, VHS3, SIS2, PPCDC, AtCoaC, coaD, COASY, CAB4, AtCoaD, CAB5, coaE, AtCoaE
